PECAM1: pathway-derived functional interactions
Reactome functional interaction network. Organism: Homo sapiens.

PECAM1 is acted on by [activation] APOB.
PECAM1 is acted on by [catalysis] FYN, LCK, LYN, SRC, YES1.
PECAM1 is acted on by [expression control] EGR1, ETS1, GATA2, TFAP2A.
PECAM1 is functionally linked, without direction, to [same complex, shared input] CD177, INPP5D, ITGAV, ITGB3, PIK3CA, PIK3CB, PIK3CD, PIK3R2, PLCG1, PTPN11, PTPN6, SPHK1.
PECAM1 is functionally linked, without direction, to [same complex] CDH5, CTNNB1, FLT4, KDR.